Organism: Streptococcus pneumoniae serotype 19F (strain G54)

Member: Formate--tetrahydrofolate ligase, gene fhs (SPG_1120), UniProt B5E4W4, EC 6.3.4.3
  (6S)-5,6,7,8-tetrahydrofolate + formate + ATP = (6R)-10-formyltetrahydrofolate + ADP + phosphate [RHEA:20221]
  Evidence for the pathway: by sequence model
Member: Serine hydroxymethyltransferase, gene glyA (SPG_0949), UniProt B5E4E3, EC 2.1.2.1
  (6R)-5,10-methylene-5,6,7,8-tetrahydrofolate + glycine + H2O = (6S)-5,6,7,8-tetrahydrofolate + L-serine [RHEA:15481]
  Cofactors: pyridoxal 5'-phosphate
  Location: Cytoplasm
  Function: Catalyzes the reversible interconversion of serine and glycine with tetrahydrofolate (THF) serving as the one-carbon carrier. This reaction serves as the major source of one-carbon groups required for the biosynthesis of purines, thymidylate, methionine, and other important biomolecules. Also exhibits THF-independent aldolase activity toward beta-hydroxyamino acids, producing glycine and aldehydes, via a retro-aldol mechanism.
  Evidence for the pathway: by sequence model

Pathway: tetrahydrofolate interconversion (one-carbon metabolism) in Streptococcus pneumoniae serotype 19F (strain G54).
